tricarbonylchloro(glycinato)ruthenium(II)
Oryctolagus cuniculus, Comparative Toxicogenomics Database, MeSH C476530

Effects on cell and tissue processes:
- 6-anilino-5,8-quinolinedione inhibits the reaction [tricarbonylchloro(glycinato)ruthenium(II) inhibits the reaction [Sodium Chloride results in increased tubuloglomerular feedback]], in Kidney, Arterioles (PMID 22771768)
- Bucladesine inhibits the reaction [tricarbonylchloro(glycinato)ruthenium(II) inhibits the reaction [Sodium Chloride results in increased tubuloglomerular feedback]], in Kidney, Arterioles (PMID 22771768)
- KT 5823 inhibits the reaction [tricarbonylchloro(glycinato)ruthenium(II) inhibits the reaction [Sodium Chloride results in increased tubuloglomerular feedback]], in Kidney, Arterioles (PMID 22771768)
- tricarbonylchloro(glycinato)ruthenium(II) inhibits the reaction [Sodium Chloride results in increased tubuloglomerular feedback], in Kidney, Arterioles (PMID 22771768)
